MNXR159353: 2-lysophosphatidylethanolamine O-acyl transferase (22:6(4Z,7Z,10Z,13Z,16Z,19Z)/18:3(6Z,9Z,12Z))

Reaction: 1-22:6(4Z,7Z,10Z,13Z,16Z,19Z)-2-lysophosphatidylethanolamine + (6Z,9Z,12Z)-octadecatrienoyl-CoA = Phosphatidylethanolamine(22:6(4Z,7Z,10Z,13Z,16Z,19Z)/18:3(6Z,9Z,12Z)) + CoA
Not balanced or not checked.
Compounds:
- 1-22:6(4Z,7Z,10Z,13Z,16Z,19Z)-2-lysophosphatidylethanolamine (MNXM1091658; biggM:1agpe226)
- (6Z,9Z,12Z)-octadecatrienoyl-CoA (MNXM1104071; chebi:57363), C39H60N7O17P3S, charge -4, SMILES CCCCC/C=C\C/C=C\C/C=C\CCCCC(=O)SCCNC(=O)CCNC(=O)[C@H](O)C(C)(C)COP(=O)([O-])OP(=O)([O-])OC[C@H]1O[C@@H](N2C=NC3=C2N=CN=C3N)[C@H](O)[C@@H]1OP(=O)([O-])[O-]
- Phosphatidylethanolamine(22:6(4Z,7Z,10Z,13Z,16Z,19Z)/18:3(6Z,9Z,12Z)) (MNXM1093918; biggM:pe226n3183n6)
- CoA (MNXM727276; chebi:57287), C21H32N7O16P3S, charge -4, SMILES CC(C)(COP(=O)([O-])OP(=O)([O-])OC[C@H]1O[C@@H](N2C=NC3=C2N=CN=C3N)[C@H](O)[C@@H]1OP(=O)([O-])[O-])[C@@H](O)C(=O)NCCC(=O)NCCS

The same reaction in each source database:
- BiGG LPEAT_DHA_GLNA_sn2_c (2-lysophosphatidylethanolamine O-acyl transferase (22:6(4Z,7Z,10Z,13Z,16Z,19Z)/18:3(6Z,9Z,12Z))): Coenzyme A + Phosphatidylethanolamine(22:6(4Z,7Z,10Z,13Z,16Z,19Z)/18:3(6Z,9Z,12Z)) = Gamma-linolenoyl-CoA + 1-22:6(4Z,7Z,10Z,13Z,16Z,19Z)-2-lysophosphatidylethanolamine
